# S1PR2
Type: protein
Organism: Homo sapiens
Identifier: O95136
Protein name: Sphingosine 1-phosphate receptor 2

Curated causal relations that act on it:
- sphingosine 1-phosphate (small molecule) up-regulates the activity of S1PR2 by chemical activation.
  Evidence (PMID 10617617; Rattus norvegicus): We observed that S1P treatment significantly increased proliferation of HTC4 hepatoma cells stably transfected with human S1P receptor Edg3 or Edg5, which was attributable to stimulation of cell growth and inhibition of apoptosis caused by serum starvation.
- sphingosine 1-phosphate (small molecule) up-regulates S1PR2 by chemical activation.
  Evidence (PMID 16794003; Homo sapiens): The evidence suggests that s1p acting on s1p receptors coupled to gq.
  Evidence (PMID 23450633; Homo sapiens): S1p action on yap in 293a (or hacat) cells is mediated by s1p2 rather than s1p1 or s1p3 (of ? Ve known s1p receptors) and lpa receptors 1 and 3 (of six).
- sphingosine 1-phosphate(1-) (small molecule) up-regulates the activity of S1PR2 by chemical activation.
  Evidence (PMID 31160049; Homo sapiens; Ligand-GPCR dataset): Here we systematically quantified ligand-induced interactions between 148 GPCRs and all 11 unique G alpha subunit C-termini. For each receptor, we probed chimeric G alpha subunit activation via a transforming growth factor-alpha (TGF alpha) shedding response in HEK293 cells lacking endogenous Gq/11- and G12/13- signaling.   We defined positive coupling if any member of the subfamily scored LogRAi ≥ -1 and negative coupling if all of the members scored LogRAi < -1 (Figure 3A-B). ROC analysis gives AUC = 0.78 (Figure S4A) when considering high-confidence known coupling data and suggested a threshold of LogRAi ≥ -1.0 for defining true couplings.   The score associated to this interaction has a LogRAi ≥ -1.0.